tubeimoside II
Homo sapiens, Comparative Toxicogenomics Database, MeSH C478421

Interactions in context:
- 2-((7-nitrobenzo(c)(1,2,5)oxadiazol-4-yl)thio)pyridine 1-oxide affects the reaction [tubeimoside II affects the reaction [TGFB1 protein affects the expression of CDH1 protein]] (PMID 33412154)
- Hydrogen Peroxide affects the reaction [tubeimoside II affects the reaction [TGFB1 protein affects the expression of CDH1 protein]] (PMID 33412154)
- tubeimoside II affects the reaction [TGFB1 protein affects the expression of CDH1 protein] (PMID 33412154)
- Hydrogen Peroxide inhibits the reaction [tubeimoside II inhibits the reaction [TGFB1 protein results in increased phosphorylation of and results in increased oxidation of EGFR protein]] (PMID 33412154)
- tubeimoside II inhibits the reaction [TGFB1 protein results in increased phosphorylation of and results in increased oxidation of EGFR protein] (PMID 33412154)
- tubeimoside II inhibits the reaction [TGFB1 protein results in increased activity of RAC1 protein] (PMID 33412154)
- tubeimoside II inhibits the reaction [TGFB1 protein results in increased phosphorylation of SRC protein] (PMID 33412154)
- 2-((7-nitrobenzo(c)(1,2,5)oxadiazol-4-yl)thio)pyridine 1-oxide affects the reaction [tubeimoside II affects the reaction [TGFB1 protein affects the expression of VIM protein]] (PMID 33412154)
- Hydrogen Peroxide affects the reaction [tubeimoside II affects the reaction [TGFB1 protein affects the expression of VIM protein]] (PMID 33412154)
- tubeimoside II affects the reaction [TGFB1 protein affects the expression of VIM protein] (PMID 33412154)
- tubeimoside II inhibits the reaction [TGFB1 protein results in increased phosphorylation of VAV2 protein] (PMID 33412154)

Effects on cell and tissue processes:
- 2-((7-nitrobenzo(c)(1,2,5)oxadiazol-4-yl)thio)pyridine 1-oxide affects the reaction [tubeimoside II affects the reaction [TGFB1 protein affects cell-abiotic substrate adhesion]], in Retina, Cell Line, Tumor (PMID 33412154)
- Hydrogen Peroxide affects the reaction [tubeimoside II affects the reaction [TGFB1 protein affects cell-abiotic substrate adhesion]], in Retina, Cell Line, Tumor (PMID 33412154)
- tubeimoside II affects the reaction [TGFB1 protein affects cell-abiotic substrate adhesion], in Retina, Cell Line, Tumor (PMID 33412154)
- 2-((7-nitrobenzo(c)(1,2,5)oxadiazol-4-yl)thio)pyridine 1-oxide inhibits the reaction [tubeimoside II inhibits the reaction [TGFB1 protein results in increased cell chemotaxis]], in Retina, Cell Line, Tumor (PMID 33412154)
- Hydrogen Peroxide inhibits the reaction [tubeimoside II inhibits the reaction [TGFB1 protein results in increased cell chemotaxis]], in Retina, Cell Line, Tumor (PMID 33412154)
- tubeimoside II inhibits the reaction [TGFB1 protein results in increased cell chemotaxis], in Retina, Cell Line, Tumor (PMID 33412154)
- 2-((7-nitrobenzo(c)(1,2,5)oxadiazol-4-yl)thio)pyridine 1-oxide inhibits the reaction [tubeimoside II inhibits the reaction [TGFB1 protein results in increased cell migration]], in Retina, Cell Line, Tumor (PMID 33412154)
- Hydrogen Peroxide inhibits the reaction [tubeimoside II inhibits the reaction [TGFB1 protein results in increased cell migration]], in Retina, Cell Line, Tumor (PMID 33412154)
- tubeimoside II inhibits the reaction [TGFB1 protein results in increased cell migration], in Retina, Cell Line, Tumor (PMID 33412154)
- tubeimoside II inhibits the reaction [[TGFB1 protein affects hydrogen peroxide metabolic process] which results in increased abundance of Hydrogen Peroxide], in Retina, Cell Line, Tumor (PMID 33412154)
- tubeimoside II inhibits the reaction [[TGFB1 protein affects reactive oxygen species metabolic process] which results in increased abundance of Reactive Oxygen Species], in Retina, Cell Line, Tumor, Intracellular Space (PMID 33412154)
